# deoR regulon

Organism: Escherichia coli K-12 MG1655
Source: CoryneRegNet 7

Repressed targets (6):
- tsx (b0411), nucleoside-specific channel-forming protein Tsx: site TGTAAGCAGAGTAACA, experimental (RegulonDB)
Operon starting at b4381
  - deoC (b4381), deoxyribose-phosphate aldolase: site GTGTTAGAATTCTAAC and GCTTCCAGTGCCAGAA and TCCCTTCTTTTTCACA and TTTGTGAAAATTTTAT and GTGGGTAAGGCAGATT and ATGTTAGAATACTAAC, experimental (RegulonDB)
  - deoA (b4382), thymidine phosphorylase: experimental (RegulonDB)
  - deoD (b4384), purine nucleoside phosphorylase: experimental (RegulonDB)
  - deoB (b4383), phosphopentomutase: experimental (RegulonDB)
Operon starting at b2961
  - nupG (b2964), nucleoside:H(+) symporter NupG: experimental (RegulonDB)

Regulator gene: b0840, DNA-binding transcriptional repressor DeoR
